SAM_alpha regulon
Rhizobium sp. NGR234, RegPrecise 3

Biological process: Methionine biosynthesis
Effector: S-adenosylmethionine
Regulator family: RF00521
Regulog: SAM_alpha - Rhizobiales
Regulator type: RNA regulatory element
Size: 2 genes in 2 operons
Method: comparative genomics reconstruction; positions are relative to the first gene's start codon

Regulated operons:
- metA. Element: AGCGTTCCTGTGGTG... at -138 (score 79.5). Genes: metA (NGR_c31610): Homoserine O-succinyltransferase (EC 2.3.1.46).
- metY. Element: AGCTTTATCCCGTGG... at -123 (score 83.2). Genes: metY (NGR_c01560): O-succinylhomoserine sulfhydrylase (EC 2.5.1.48) / O-acetylhomoserine sulfhydrylase (EC 2.5.1.49).
